Regulation of Insulin Secretion by Acetylcholine
Signed pathway graph from Reactome. Organism: Homo sapiens.
Genes (7): INS, MARCKS, PRKCA, SNAP25, STXBP1, SYT5, VAMP2

- 1-Phosphatidyl-D-myo-inositol 4,5-bisphosphate activates or gives rise to (+) IP3; 1,2-Diacylglycerol
- ATP activates or gives rise to (+) MARCKS; ADP
- MARCKS activates or gives rise to (+) MARCKS; ADP
- Beta G protein:Gamma G protein Complex is a complex of G(q):GTP: G beta: G gamma Complex (pancreatic beta cell)
- G(q): GTP Complex (pancreatic beta cell) is a complex of G(q):GTP: G beta: G gamma Complex (pancreatic beta cell)
- G(q): GTP Complex (pancreatic beta cell) activates or gives rise to (+) Phospholipase C Beta: G(q) Complex
- Phospholipase C Beta: G(q) Complex activates or gives rise to (+) 1,2-Diacylglycerol
- GTP activates or gives rise to (+) GDP; Acetylcholine: Muscarinic Receptor: Heterotrimeric G(q): GTP Complex
- H2O activates or gives rise to (+) IP3; 1,2-Diacylglycerol
- IP3 activates or gives rise to (+) IP3 receptor:IP3 complex
- PRKCA activates or gives rise to (+) ADP
- Protein Kinase C, alpha type: Diacylglycerol Complex is a complex of 1,2-Diacylglycerol, PRKCA
- IP3 receptor homotetramer activates or gives rise to (+) IP3 receptor:IP3 complex
- IP3 receptor:IP3 complex activates or gives rise to (+) Ca2+
- Muscarinic Receptor: Heterotrimeric G(q) Complex activates or gives rise to (+) Acetylcholine: Muscarinic Receptor: Heterotrimeric G(q): GDP Complex
- O-acetylcholine activates or gives rise to (+) Acetylcholine: Muscarinic Receptor: Heterotrimeric G(q): GDP Complex
- Acetylcholine: Muscarinic Receptor: Heterotrimeric G(q): GDP Complex activates or gives rise to (+) GDP; Acetylcholine: Muscarinic Receptor: Heterotrimeric G(q): GTP Complex
- INS is released or formed from G-protein alpha i/o:GTP Complex, Core SNARE Complex, INS, SNAP-25, Syntaxin-1A-Unc18-1 Complex, Insulin-Zinc-Calcium Complex, SYT5, Ca2+, UniProt:P63027 VAMP2
- Insulin-Zinc-Calcium Complex is a complex of INS, SNAP-25, Syntaxin-1A-Unc18-1 Complex, Insulin-Zinc-Calcium Complex, SYT5, Ca2+, UniProt:P63027 VAMP2
- Unc18-1 is released or formed from INS, SNAP-25, Syntaxin-1A-Unc18-1 Complex, Insulin-Zinc-Calcium Complex, SYT5, Ca2+, UniProt:P63027 VAMP2
- SNARE complex is a complex of INS, SNAP-25, Syntaxin-1A-Unc18-1 Complex, Insulin-Zinc-Calcium Complex, SYT5, Ca2+, UniProt:P63027 VAMP2